Organism: Homo sapiens

Regulation collected from pathway and interaction resources:
AR (Androgen receptor) regulates transcription of [this gene product] [HTRIdb; PMID 20610535]
RFX1 (MHC class II regulatory factor RFX1) induces transcription of [this gene product] [ExTRI, NTNU.Curated; PMID 24146794]

Intercellular roles and location: intracellular

Target: SPATA4
Identifier: Q8NEY3
Protein name: Spermatogenesis-associated protein 4